Ligand: UCL1848
Type: synthetic organic

Targets:
KCa2.1 [KCNN1] (channel blocker, antagonist; pIC50 9.0; human; PMID 10683185)
KCa2.2 [KCNN2] (channel blocker, antagonist; pIC50 9.6; human; PMID 11278890)
KCa2.2 [Kcnn2] (channel blocker, antagonist; pIC50 9.9-10.0; rat; PMID 14559917)
KCa2.3 [Kcnn3] (channel blocker, antagonist; pIC50 8.7; rat; PMID 11533126)